# BRISC and BRCA1-A complex member 2 (gene BABAM2, UniProt Q9NXR7, HMDBP13806); also called BRCA1-A complex subunit BRE, BRCA1/BRCA2-containing complex subunit 45, Brain and reproductive organ-expressed protein

Organism: Homo sapiens
Specific function: Component of the BRCA1-A complex, a complex that specifically recognizes 'Lys-63'-linked ubiquitinated histones H2A and H2AX at DNA lesions sites, leading to target the BRCA1-BARD1 heterodimer to sites of DNA damage at double-strand breaks (DSBs). The BRCA1-A complex also possesses deubiquitinase activity that specifically removes 'Lys-63'-linked ubiquitin on histones H2A and H2AX (PubMed:17525341, PubMed:19261746, PubMed:19261749, PubMed:19261748). In the BRCA1-A complex, it acts as an adapter that bridges the interaction between BABAM1/NBA1 and the rest of the complex, thereby being required for the complex integrity and modulating the E3 ubiquitin ligase activity of the BRCA1-BARD1 heterodimer (PubMed:21282113, PubMed:19261748). Component of the BRISC complex, a multiprotein complex that specifically cleaves 'Lys-63'-linked ubiquitin in various substrates (PubMed:19214193, PubMed:24075985, PubMed:25283148, PubMed:26195665). Within the BRISC complex, acts as an adapter that bridges the interaction between BABAM1/NBA1 and the rest of the complex, thereby being required for the complex integrity (PubMed:21282113). The BRISC complex is required for normal mitotic spindle assembly and microtubule attachment to kinetochores via its role in deubiquitinating NUMA1 (PubMed:26195665). The BRISC complex plays a role in interferon signaling via its role in the deubiquitination of the interferon receptor IFNAR1; deubiquitination increases IFNAR1 activity by enhancing its stability and cell surface expression (PubMed:24075985). Down-regulates the response to bacterial lipopolysaccharide (LPS) via its role in IFNAR1 deubiquitination (PubMed:24075985). May play a role in homeostasis or cellular differentiation in cells of neural, epithelial and germline origins. May also act as a death receptor-associated anti-apoptotic protein, which inhibits the mitochondrial apoptotic pathway. May regulate TNF-alpha signaling through its interactions with TNFRSF1A; however these effects may be indirect (PubMed:15465831).
Domains: BRE (PF06113)

## Pathways
Homologous recombination (map03440)

## Associated metabolites
Lipopolysaccharide

## Gene Ontology
Biological process: signal transduction involved in G2 DNA damage checkpoint; chromatin organization; protein deubiquitination; positive regulation of DNA repair; double-strand break repair via nonhomologous end joining; double-strand break repair; response to ionizing radiation; cell division; cell cycle; negative regulation of apoptotic process; signal transduction; response to DNA damage stimulus; protein K63-linked deubiquitination; apoptotic process
Cellular component: cytosol; BRISC complex; BRCA1-A complex; nuclear ubiquitin ligase complex; nucleoplasm; nucleus; cytoplasm
Molecular function: tumor necrosis factor receptor binding; peroxisome targeting sequence binding; polyubiquitin binding

## References
PMID 14702039, PMID 15815621, PMID 15489334, PMID 19413330, PMID 14636569, PMID 15465831, PMID 20068231, PMID 22814378, PMID 23186163, PMID 21269460, PMID 22223895, PMID 24075985, PMID 19261749, PMID 19261746, PMID 19261748, PMID 25283148, PMID 26195665, PMID 11676476, PMID 19214193, PMID 21282113, PMID 7826398, PMID 17525341